# AXL homodimer complex (AXL receptor tyrosine kinase, AXL, UniProt P30530)

Organism: Homo sapiens
EC: 2.7.10.1

## Function
ATP + a [protein]-L-tyrosine = ADP + a [protein]-L-tyrosine phosphate